EC 3.7.1.5: acylpyruvate hydrolase (BRENDA)
Reaction: a 3-acylpyruvate + H2O = a carboxylate + pyruvate
Class: Hydrolases > Acting on carbon-carbon bonds > In ketonic substances
Synonyms: acylpyruvate hydrolase, FAHD1, fumaroylacetoacetate hydrolase domain-containing protein 1, fumarylpyruvate hydrolase, More
MetaCyc pathways: 5-nitroanthranilate degradation; gentisate degradation I; orcinol degradation
BRENDA pathways: 3-phenylpropionate degradation
KEGG pathways: Microbial metabolism in diverse environments; Tyrosine metabolism

Protein:
- Agrobacterium sp., Mus musculus [Watson 1974, Pircher 2011]
- activity occurs also in strains OH101, MI214, and MI214/1; Klebsiella pneumoniae, Klebsiella pneumoniae M5al [Jones 1990]
- FAHD1 (Q6P587); Homo sapiens [Weiss 2018]
- FAHD1 (Q6P587) (isoform 2); Homo sapiens [Pircher 2011]

Substrates and products:
- fumaroylacetoacetate hydrolase domain-containing protein 1, FAHD1, exhibits acylpyruvase activity and hydrolyzes fumarylpyruvate and acetylpyruvate in vitro, several other structural derivatives are not or poorly hydrolyzed; Mus musculus [Pircher 2011]
- fumaroylacetoacetate hydrolase domain-containing protein 1, FAHD1, exhibits acylpyruvase activity and hydrolyzes fumarylpyruvate and acetylpyruvate in vitro, several other structural derivatives, e.g. 3-methylacetopyruvate and acetylactone, are not or poorly hydrolyzed; Homo sapiens [Pircher 2011]
- 2,4-dioxoheptanoate + H2O -> ?; Agrobacterium sp. [Watson 1974]
- 2,4-dioxohexanoate + H2O -> ?; Agrobacterium sp. [Watson 1974]
- 2,4-dioxovalerate + H2O -> ?; Agrobacterium sp. [Watson 1974]
- 3-formylpyruvate + H2O => formate + pyruvate; Agrobacterium sp. [Watson 1974]
- 3-fumarylpyruvate + H2O -> fumarate + pyruvate; Klebsiella pneumoniae, Klebsiella pneumoniae M5al, Klebsiella pneumoniae M5a1 [Jones 1990]
- acetylpyruvate + H2O -> acetate + pyruvate; Mus musculus, Homo sapiens [Pircher 2011]
- acetylpyruvate + H2O -> acetate + pyruvate (bi-functional enzyme displaying both acylpyruvate hydrolase and oxaloacetate decarboxylase activity); Homo sapiens [Weiss 2018]
- acylpyruvate + H2O -> fatty acid + pyruvate; Agrobacterium sp. [Watson 1974]
- fumarylpyruvate + H2O -> fumarate + pyruvate; Mus musculus, Homo sapiens [Pircher 2011]

Metals and ions:
- Mg2+ cannot properly be substituted by Ca2+ or Zn2+; Homo sapiens [Pircher 2011]
- Mg2+; Homo sapiens [Weiss 2018]
- Mg2+ (required for activity); Mus musculus, Homo sapiens [Pircher 2011]

Activators (+):
- CN- (62% activity increase at 0.1 mM); Agrobacterium sp. [Watson 1974]
- EDTA (32% activity increase at 1 mM); Agrobacterium sp. [Watson 1974]

Inhibitors (-):
- Cu2+ (0.1 mM); Agrobacterium sp. [Watson 1974]
- Ni2+ (0.1 mM); Agrobacterium sp. [Watson 1974]
- oxalate (competitive inhibitor); Homo sapiens [Weiss 2018]
- Zn2+ (0.1 mM); Agrobacterium sp. [Watson 1974]

KM:
- 0.002 mM for 3-formylpyruvate; Agrobacterium sp. [Watson 1974]
- 0.0046 mM for Acetylpyruvate (pH 7.4, 22°C, recombinant wild-type FAHD1); Homo sapiens [Pircher 2011]
- 0.007 mM for 2,4-Dioxoheptanoate; Agrobacterium sp. [Watson 1974]
- 0.007 mM for 2,4-Dioxohexanoate; Agrobacterium sp. [Watson 1974]
- 0.011 mM for 2,4-Dioxovalerate; Agrobacterium sp. [Watson 1974]
- 0.0405 mM for Acetylpyruvate (pH 7.4, 25°C, wild-type enzyme); Homo sapiens [Weiss 2018]
- 0.0421 mM for Acetylpyruvate (pH 7.4, 25°C, mutant enzyme E33A); Homo sapiens [Weiss 2018]
- 0.0819 mM for Acetylpyruvate (pH 7.4, 25°C, mutant enzyme H30A); Homo sapiens [Weiss 2018]

Specific activity:
- 0.014 µmol/min/mg (pH 7.4, 22°C, purified recombinant wild-type FAHD1, substrate acetylpyruvate); Homo sapiens [Pircher 2011]

Function:
- Asp102 and Arg106 ate important residues for catalysis; Mus musculus, Homo sapiens [Pircher 2011]
- evolution (fumaroylacetoacetate hydrolase domain-containing protein 1, FAHD1, is part of the FAH protein superfamily); Mus musculus, Homo sapiens [Pircher 2011]
- metabolism (the enzyme catalyzes the last step in the gentisate pathway for 3-hydroxybenzoate catabolism); Klebsiella pneumoniae [Jones 1990]
- metabolism (the enzyme is important for mitochondrial function. It acts antagonistically to pyruvate carboxylase, a key metabolic enzyme); Homo sapiens [Weiss 2018]

Expression:
- up-regulated (growth on 3-hydroxybenzoate and 2,5-dihydroxybenzoate leads to the induction of fumarylpyruvate hydrolase); Klebsiella pneumoniae [Jones 1990]

Localisation:
- not in cytosol and nucleus; Mus musculus, Homo sapiens [Pircher 2011]
- mitochondrion; Mus musculus, Homo sapiens [Pircher 2011, Weiss 2018]

Source tissue:
- strain M5al grows well on 3-hydroxybenzoate, 2,5-dihydroxybenzoate (gentisate), and 3,4-dihydroxybenzoate (protocatechuate), but does not grow on 4-hydroxybenzoate. Growth on 3-hydroxybenzoate and 2,5-dihydroxybenzoate leads to the induction of 3-hydroxybenzoate monooxygenase, 2,5-dihydroxybenzoate dioxygenase, maleylpyruvate isomerase and fumarylpyruvate hydrolase; Klebsiella pneumoniae [Jones 1990]
- ubiquitous expression of FAHD1 in murine tissues; Mus musculus [Pircher 2011]
- kidney (high expression level of FAHD1); Mus musculus [Pircher 2011]
- liver (high expression level of FAHD1); Mus musculus [Pircher 2011]
- umbilical vein; Homo sapiens [Pircher 2011]

Variants:
- lentiviral shRNA knockdown of FAHD1 in human umbilical vein cells; Homo sapiens [Pircher 2011]
- mutation of amino acids H30, E33 and K123 each had discernible influence on the acylpyruvate hydrolase and/or oxaloacetate decarboxylase activity of FAHD1, suggesting distinct catalytic mechanisms for both activities; Homo sapiens [Weiss 2018]
- D102A (site-directed mutagenesis); Homo sapiens [Pircher 2011]
- E33A (significant reduction in oxaloacetate decarboxylase activity and complete abrogation of the acylpyruvate hydrolase activity); Homo sapiens [Weiss 2018]
- H30A (significant reduction in oxaloacetate decarboxylase activity and complete abrogation of the acylpyruvate hydrolase activity); Homo sapiens [Weiss 2018]
- K123A (oxaloacetate decarboxylase activity and acylpyruvate hydrolase activity are abolished); Homo sapiens [Weiss 2018]
- R106A (site-directed mutagenesis); Homo sapiens [Pircher 2011]

Subunits:
- x * 25000-30000, SDS-PAGE; Mus musculus [Pircher 2011]
- x * 28000, SDS-PAGE; Homo sapiens [Pircher 2011]

Molecular weight:
- 28000 Da (x * 28000, SDS-PAGE); Homo sapiens [Pircher 2011]
- 72000 Da (gel filtration); Agrobacterium sp. [Watson 1974]

pH optimum:
- 7.1 (assay at); Klebsiella pneumoniae [Jones 1990]
- 7.4 (assay at); Homo sapiens [Pircher 2011]
- 8; Agrobacterium sp. [Watson 1974]

Temperature optimum:
- 22 °C (assay at room temperature); Homo sapiens [Pircher 2011]
- 37 °C (assay at); Klebsiella pneumoniae [Jones 1990]

Crystal structure:
- hanging drop vapor diffusion method at 18°C, crystal structure of the enzyme (FAHD1) protein in complex with its cofactor Mg2+, cocrystallization with oxalate and high resolution for the enzyme (FAHD1) in complex with oxalate; Homo sapiens [Weiss 2018]

Cloning:
- expression in BL21(DE3) Escherichia coli LysS cells; Homo sapiens [Weiss 2018]
- overexpression of FAHD1 in human umbilical vein cells, expression of His-tagged wild-type and mutant enzymes in Escherichia coli strain BL21(DE3)pLysS; Homo sapiens [Pircher 2011]

Purification:
- recombinant FAHD1 partially from human umbilical vein cells, recombinant His-tagged wild-type and mutant enzymes from Escherichia coli strain BL21(DE3)pLysS by nickel affinity chromatography, dioalysis, cation exchange chromatography; Homo sapiens [Pircher 2011]

Names used:
- cf. EC 3.7.1.2; Mus musculus, Homo sapiens [Pircher 2011]
- acylpyruvate hydrolase; Mus musculus, Homo sapiens [Pircher 2011]
- FAH domain-containing protein 1; Homo sapiens [Weiss 2018]
- FAHD1; Mus musculus, Homo sapiens [Pircher 2011, Weiss 2018]
- fumaroylacetoacetate hydrolase domain-containing protein 1; Mus musculus, Homo sapiens [Pircher 2011]
- fumarylpyruvate hydrolase; Klebsiella pneumoniae [Jones 1990]

References:
[Jones 1990] Jones, D.C.N.; Cooper, R.A. Catabolism of 3-hydroxybenzoate by the gentisate pathway in Klebsiella pneumoniae M5a1 (1990), Arch. Microbiol., 154, 489-495.
[Watson 1974] Watson, G.K.; Houghton, C.; Cain, R.B. Microbial metabolism of the pyridine ring. The metabolism of pyridine-3,4-diol (3,4-dihydroxypyridine) by Agrobacterium sp. (1974), Biochem. J., 140, 277-292.
[Pircher 2011] Pircher, H.; Straganz, G.D.; Ehehalt, D.; Morrow, G.; Tanguay, R.M.; Jansen-Duerr, P. Identification of human fumarylacetoacetate hydrolase domain-containing protein 1 (FAHD1) as a novel mitochondrial acylpyruvase (2011), J. Biol. Chem., 286, 36500-36508.
[Weiss 2018] Weiss, A.K.H.; Naschberger, A.; Loeffler, J.R.; Gstach, H.; Bowler, M.W.; Holzknecht, M.; Cappuccio, E.; Pittl, A.; Etemad, S.; Dunzendorfer-Matt, T.; Scheffzek, K.; Liedl, K.R.; Jansen-Duerr, P. Structural basis for the bi-functionality of human oxaloacetate decarboxylase FAHD1 (2018), Biochem. J., 475, 3561-3576 .